Possible Homo sapiens genes, matched automatically to the figure's text: ACE, MME, ACE2, CTSA, NLN, CPA3, AGTR2, AGT, REN, CTSG, ENPEP, ANPEP, LNPEP

Caption: KEGG pathway of the renin-angiotensin system. The generation of angiotensin II by angiotensin converting enzyme (ACE) and signaling through the AGTR1 and AGTR2 are depicted as well as the metabolite, angiotensin 1-7, that activates mas. It demonstrates metabolic pathways containing intermediaries and associated enzymes.
Paper: Proteomics and systems biology for understanding diabetic nephropathy. Jonathan M. Starkey, et al. J Cardiovasc Transl Res. ;5(4):479-490. PMC3410437, Figure 2
Pathway figure: KEGG pathway of the renin-angiotensin system
